MNXR196038: R07876

Reaction: (E)-caffeoyl-CoA + Pelargonin = Bisdemalonylsalvianin + CoA
Mass and charge balanced.
Compounds:
- (E)-caffeoyl-CoA (MNXM1369521; chebi:87136), C30H38N7O19P3S, charge -4, SMILES CC(C)(COP(=O)([O-])OP(=O)([O-])OC[C@H]1O[C@@H](N2C=NC3=C2N=CN=C3N)[C@H](O)[C@@H]1OP(=O)([O-])[O-])[C@@H](O)C(=O)NCCC(=O)NCCSC(=O)/C=C/C1=CC=C(O)C(O)=C1
- Pelargonin (MNXM1371951; seedM:cpd05630), C27H30O15, charge 0, SMILES O=C1C=C2OC(C3=CC=C(O)C=C3)=C(O[C@@H]3O[C@H](CO)[C@@H](O)[C@H](O)[C@H]3O)C=C2C(O[C@@H]2O[C@H](CO)[C@@H](O)[C@H](O)[C@H]2O)=C1
- Bisdemalonylsalvianin (MNXM1371429; seedM:cpd09271), C36H36O18, charge 0, SMILES O=C1C=C2OC(C3=CC=C(O)C=C3)=C(O[C@@H]3O[C@H](COC(=O)/C=C/C4=CC=C(O)C(O)=C4)[C@@H](O)[C@H](O)[C@H]3O)C=C2C(O[C@@H]2O[C@H](CO)[C@@H](O)[C@H](O)[C@H]2O)=C1
- CoA (MNXM727276; chebi:57287), C21H32N7O16P3S, charge -4, SMILES CC(C)(COP(=O)([O-])OP(=O)([O-])OC[C@H]1O[C@@H](N2C=NC3=C2N=CN=C3N)[C@H](O)[C@@H]1OP(=O)([O-])[O-])[C@@H](O)C(=O)NCCC(=O)NCCS
EC numbers: 2.3.1.-

The same reaction in each source database:
- ModelSEED rxn07666 (R07876; caffeoyl-CoA:pelargonidin 3,5-di-beta-D-glucoside 6''-O-acyltransferase): Caffeoyl-CoA + Pelargonin = CoA + Bisdemalonylsalvianin
- ModelSEED rxn24647 (RXN-8138.c): Caffeoyl-CoA + pelargonidin-3,5-diglucoside = CoA + Bisdemalonylsalvianin
